Organism: Escherichia coli
Category: Metabolite Pathway / Metabolic

Summary:
The biosynthesis of a enterobacterial common antigen can begin with a di-trans,octa-cis-undecaprenyl phosphate interacts with a Uridine diphosphate-N-acetylglucosamine through undecaprenyl-phosphate α-N-acetylglucosaminyl transferase resulting in a N-acetyl-α-D-glucosaminyl-diphospho-ditrans,octacis-undecaprenol and a Uridine 5'-monophosphate. The N-acetyl-α-D-glucosaminyl-diphospho-ditrans,octacis-undecaprenol then reacts with an UDP-ManNAcA from the Amino sugar and nucleotide sugar metabolism pathway. This reaction is metabolized by a UDP-N-acetyl-D-mannosaminuronic acid transferase resulting in a uridine 5' diphosphate, a hydrogen ion and a Undecaprenyl N-acetyl-glucosaminyl-N-acetyl-mannosaminuronate-4-acetamido-4,6-dideoxy-D-galactose pyrophosphate. Glucose 1 phosphate can be metabolize by interacting with a hydrogen ion and a thymidine 5-triphosphate by either reacting with a dTDP-glucose pyrophosphorylase or a dTDP-glucose pyrophosphorylase 2 resulting in the release of a pyrophosphate and a dTDP-D-glucose. The latter compound is then dehydrated through an dTDP-glucose 4,6-dehydratase 2 resulting in water and dTDP-4-dehydro-6-deoxy-D-glucose. The latter compound interacts with L-glutamic acid through a dTDP-4-dehydro-6-deoxy-D-glucose transaminase resulting in the release of oxoglutaric acid and dTDP-thomosamine. The latter compound interacts with acetyl-coa through a dTDP-fucosamine acetyltransferase resulting in a Coenzyme A, a hydrogen Ion and a TDP-Fuc4NAc. Undecaprenyl N-acetyl-glucosaminyl-N-acetyl-mannosaminuronate-4-acetamido-4,6-dideoxy-D-galactose pyrophosphate then interacts with a TDP--Fuc4NAc through a 4-acetamido-4,6-dideoxy-D-galactose transferase resulting in a hydrogen ion, a dTDP and a Undecaprenyl N-acetyl-glucosaminyl-N-acetyl-mannosaminuronate-4-acetamido-4,6-dideoxy-D-galactose pyrophosphate. This compound is then transported through a protein wzxE into the periplasmic space so that it can be incorporated into the outer membrane.

Steps:
1. Thymidine 5'-triphosphate + Glucose 1-phosphate + Hydrogen Ion => Pyrophosphate + dTDP-D-glucose; enzyme: dTDP-glucose pyrophosphorylase 2 (rffH); EC 2.7.7.24; in Cytosol
2. dTDP-D-glucose => Water + dTDP-4-dehydro-6-deoxy-D-glucose; enzyme: dTDP-glucose 4,6-dehydratase 2 (rffG); EC 4.2.1.46
3. L-Glutamic acid + dTDP-4-dehydro-6-deoxy-D-glucose => dTDP-thomosamine + Oxoglutaric acid; enzyme: dTDP-4-dehydro-6-deoxy-D-glucose transaminase (wecE); EC 2.6.1.59
4. dTDP-thomosamine + Acetyl-CoA => Coenzyme A + TDP-Fuc4NAc + Hydrogen Ion; enzyme: Lipopolysaccharide biosynthesis protein rffC (rffC); EC 2.3.1.210
5. Thymidine 5'-triphosphate + Hydrogen Ion + Glucose 1-phosphate => dTDP-D-glucose + Pyrophosphate; enzyme: dTDP-glucose pyrophosphorylase (rfbA); EC 2.7.7.24
6. Uridine diphosphate-N-acetylglucosamine + di-trans,octa-cis-undecaprenyl phosphate => N-acetyl-α-D-glucosaminyl-diphospho-ditrans,octacis-undecaprenol + Uridine 5'-monophosphate; enzyme: undecaprenyl-phosphate α-N-acetylglucosaminyl transferase (wecA); EC 2.7.8.33
7. N-acetyl-α-D-glucosaminyl-diphospho-ditrans,octacis-undecaprenol + UDP-ManNAcA => Hydrogen Ion + Uridine 5'-diphosphate + Undecaprenyl N-acetyl-glucosaminyl-N-acetyl-mannosaminuronate pyrophosphate; enzyme: Probable UDP-N-acetyl-D-mannosaminuronic acid transferase (rffM); EC 2.4.1.180
8. TDP-Fuc4NAc + Undecaprenyl N-acetyl-glucosaminyl-N-acetyl-mannosaminuronate pyrophosphate => Hydrogen Ion + Undecaprenyl N-acetyl-glucosaminyl-N-acetyl-mannosaminuronate-4-acetamido-4,6-dideoxy-D-galactose pyrophosphate + dTDP; enzyme: 4-alpha-L-fucosyltransferase (wecF); EC 2.4.1.325
9. Transport: Undecaprenyl N-acetyl-glucosaminyl-N-acetyl-mannosaminuronate-4-acetamido-4,6-dideoxy-D-galactose pyrophosphate [Cytosol] => Undecaprenyl N-acetyl-glucosaminyl-N-acetyl-mannosaminuronate-4-acetamido-4,6-dideoxy-D-galactose pyrophosphate [Periplasmic Space]; transporter: Protein wzxE (wzxE)

Linked pathways:
Secondary Metabolites: Methylerythritol Phosphate and Polyisoprenoid Biosynthesis (SMP0000974) via di-trans,octa-cis-undecaprenyl phosphate; Amino Sugar and Nucleotide Sugar Metabolism I (SMP0000905) via UDP-ManNAcA; Galactose Degradation/Leloir Pathway (SMP0000903) via dTDP-glucose pyrophosphorylase 2

Proteins:
Undecaprenyl-phosphate alpha-N-acetylglucosaminyl 1-phosphate transferase (wecA, P0AC78); Lipopolysaccharide biosynthesis protein rffA (wecE, P27833); dTDP-glucose 4,6-dehydratase 2 (rffG, P27830); Probable UDP-N-acetyl-D-mannosaminuronic acid transferase (rffM, P27836); Protein wzxE (wzxE, P0AAA7); 4-alpha-L-fucosyltransferase (wecF, P56258); Lipopolysaccharide biosynthesis protein rffC (rffC, P27832); dTDP-glucose pyrophosphorylase 2 (rffH, P61887); dTDP-glucose pyrophosphorylase (rfbA, P37744)

Metabolites:
Acetyl-CoA; Coenzyme A; Glucose 1-phosphate; Hydrogen Ion; L-Glutamic acid; N-acetyl-α-D-glucosaminyl-diphospho-ditrans,octacis-undecaprenol; Oxoglutaric acid; Pyrophosphate; TDP-Fuc4NAc; Thymidine 5'-triphosphate; UDP-ManNAcA; Undecaprenyl N-acetyl-glucosaminyl-N-acetyl-mannosaminuronate pyrophosphate; Undecaprenyl N-acetyl-glucosaminyl-N-acetyl-mannosaminuronate-4-acetamido-4,6-dideoxy-D-galactose pyrophosphate; Uridine 5'-diphosphate; Uridine 5'-monophosphate; Uridine diphosphate-N-acetylglucosamine; Water; dTDP; dTDP-4-dehydro-6-deoxy-D-glucose; dTDP-D-glucose; dTDP-thomosamine; di-trans,octa-cis-undecaprenyl phosphate

References:
PMID 9811644, PMID 2166030, PMID 1722555, PMID 1730666, PMID 11024259, PMID 1379743, PMID 9278503, PMID 16738553, PMID 11673418, PMID 8366065, PMID 16397293, PMID 7517391, PMID 9097040, PMID 12621029

Pathway: Secondary Metabolites: Enterobacterial Common Antigen Biosynthesis (SMP0000975, PW000959)